liposomal amphotericin B
Mus musculus, Comparative Toxicogenomics Database, MeSH C068538

Liposomal amphotericin B results in increased expression of mRNA:
- Havcr1, Krt8, Lcn2, Spp1, Timp1 (PMID 22863853)
